Text mining of the figure suggests these Homo sapiens genes: MAPK9, TIPARP, PARP14, PARP4, PARP15, PARP3, PARP1, NLRP1, MAPK10, PARP2, TNKS, PARP8, MAPK11, PARP16, MAPK8, PARP12, PARP6, MAPK13, PARP10, PARP9, PARP11, MAPK12, MAPK14, TNKS2

Caption: . Schematic diagram of pathway involved in vitamin K2-induced apoptosis in human bladder cancer cells.
Paper: Vitamin K2 Induces Mitochondria-Related Apoptosis in Human Bladder Cancer Cells via ROS and JNK/p38 MAPK Signal Pathways. Fengsen Duan, et al. PLoS One. 2016;11(8):e0161886. PMC5003392, Fig 8
Pathway figure: Vitamin K2 Induces Mitochondria-Related Apoptosis in Human Bladder Cancer Cells via ROS and JNK/p38 MAPK Signal Pathways
